mitemcinal
Type: synthetic organic

Targets:
1. motilin receptor (agonist, full agonist, selective; pEC50 7.5-7.8; rabbit; PMID 17183187)
2. motilin receptor (agonist, full agonist, selective; pIC50 8.1-8.2; rabbit; PMID 10081621)